MNXR190553: Trans aconitate 3 methyltransferase

Reaction: S-adenosyl-L-homocysteine + E 3 carboxyl 2 pentenedioate 5 methyl ester = S-adenosyl-L-methionine + trans-aconitate
Not balanced or not checked.

The same reaction in each source database:
- BiGG ACON3MT (Trans aconitate 3 methyltransferase): S-Adenosyl-L-homocysteine + E 3 carboxyl 2 pentenedioate 5 methyl ester C7H6O6 = Trans-Aconitate + S-Adenosyl-L-methionine
- ModelSEED rxn13218 (trans-aconitate 3-methyltransferase; ACON3MT): S-Adenosyl-L-methionine + trans-Aconitate = S-Adenosyl-homocysteine + E-3-carboxyl-2-pentenedioate 5-methyl ester
